Reaction: L-arginyl-[protein] + glycolate = N(omega)-(1-hydroxy-2-oxoethyl)-L-arginyl-[protein] + H2O
Not balanced or not checked.
Compounds:
- L-arginyl-[protein] (MNXM1090164; rheaG:10532)
- glycolate (MNXM222; chebi:29805), C2H3O3, charge -1, SMILES O=C([O-])CO
- N(omega)-(1-hydroxy-2-oxoethyl)-L-arginyl-[protein] (MNXM1090978; rheaG:14844)
- H2O (WATER; mnx:WATER), H2O, charge 0, SMILES [H]O[H]

The same reaction in each source database:
- Rhea: N(omega)-(1-hydroxy-2-oxoethyl)-L-arginyl-[protein] + H2O = L-arginyl-[protein] + glycolate + H(+)

Names: protein deglycase
EC numbers: 3.5.1.124 (protein deglycase)
Source identifiers: Rhea 57188
MetaNetX MNXR170873
